Organism: Burkholderia cenocepacia (strain HI2424)

Sub-pathway: isopentenyl diphosphate from 1-deoxy-D-xylulose 5-phosphate
Step 1 of 6: 1-deoxy-D-xylulose 5-phosphate reductoisomerase, gene dxr (Bcen2424_2013), UniProt A0K8D7, EC 1.1.1.267
  1-deoxy-D-xylulose 5-phosphate + NADPH + H(+) => 2-C-methyl-D-erythritol 4-phosphate + NADP(+) [RHEA:13717]
  Cofactors: Mg(2+), Mn(2+)
  Evidence for the pathway: by sequence model
Step 2 of 6: 2-C-methyl-D-erythritol 4-phosphate cytidylyltransferase, gene ispD (Bcen2424_1943), UniProt A0K867, EC 2.7.7.60
  2-C-methyl-D-erythritol 4-phosphate + CTP + H(+) = 4-CDP-2-C-methyl-D-erythritol + diphosphate [RHEA:13429]
  Evidence for the pathway: by sequence model
Step 3 of 6: 4-diphosphocytidyl-2-C-methyl-D-erythritol kinase, gene ispE (Bcen2424_2801), UniProt A0KAM4, EC 2.7.1.148
  4-CDP-2-C-methyl-D-erythritol + ATP = 4-CDP-2-C-methyl-D-erythritol 2-phosphate + ADP + H(+) [RHEA:18437]
  Evidence for the pathway: by sequence model
Step 4 of 6: 2-C-methyl-D-erythritol 2,4-cyclodiphosphate synthase, gene ispF (Bcen2424_1942), UniProt A0K866, EC 4.6.1.12
  4-CDP-2-C-methyl-D-erythritol 2-phosphate = 2-C-methyl-D-erythritol 2,4-cyclic diphosphate + CMP [RHEA:23864]
  Cofactors: a divalent metal cation
  Evidence for the pathway: by sequence model

Pathway: isopentenyl diphosphate biosynthesis via DXP pathway (isoprenoid biosynthesis) in Burkholderia cenocepacia (strain HI2424).
